Possible Homo sapiens genes, matched automatically to the figure's text: IGFBP4, IGF1, HBEGF, PAPPA, IGF1R, EGFR, OR2AT4, FGR, MDM2, BAD, BAX, BCL2

Caption: Proposed mechanism of action of OR2AT4 activation by Sandalore® and (unknown) endogenous ligand(s) in human hair follicle epithelium. The activation of OR2AT4 at the cell surface of outer root sheath keratinocytes (ORS KCs; location: see green cells in the central HF cartoon) by endogenous ligands and/or Sandalore® upregulates the expression of genes and kinases involved in programmed cell death, thus preventing intrafollicular apoptosis (e.g., by phosphorylation of PRAS40 preventing its interaction with mTOR1, upregulation of NF-κB pathway) or downregulates key players in the apoptotic machinery (e.g., dephosphorylation of p53, downregulation of Bad). In parallel, OR2AT4 activation by exogenous (Sandalore®) or endogenous ligands (e.g., metabolites of the HF microbiome) induces the upregulation of PAPPA that cleave the IGFBP4/IGF1 complex to release IGF-1 (pink arrows). The released IGF-1 triggers the activation of IGF-1R on the same cell (autocrine signaling, purple arrow) or on hair matrix keratinocytes (HM KCs; orange “cell”) (paracrine signaling, orange arrow). The activation of IGF-Rs on HM keratinocytes then induces signaling cascades (e.g., PI3K/AKT and/or p38a/ERK1/2/MSK1/2) that activate different transcription factors and particularly CREB, which results in an anti-apoptotic effect and prolonged anagen phase in human HFs. P phosphorylation, green square gene upregulation, red square gene downregulation, green circle phosphorylation, red circle dephosphorylation
Paper: Olfactory receptor OR2AT4 regulates human hair growth. Jérémy Chéret, et al. Nat Commun. 2018;9:3624. PMC6143528, F8
Pathway figure: Action of OR2AT4 activation by Sandalore® and (unknown) endogenous ligand(s) in human hair follicle epithelium
